Organism: Homo sapiens

Steps:

Step 1. FAM20C phosphorylates FAM20C substrates
Inputs: 105 ATP + FAM20C:FAM20C substrates
Outputs: FAM20C:Phosphorylated FAM20C substrates + 105 ADP
Location: endoplasmic reticulum lumen
Catalyst: FAM20C:FAM20C substrates, protein serine/threonine kinase activity (active unit: FAM20C) (EC 2.7.11.-)
Positive regulators: FAM20C:FAM20A
Extracellular serine/threonine protein kinase FAM20C is an extracellular kinase that can phosphorylate a broad range of secreted protein. FAM20C is bound and allosterically activated by the pseudokinase FAM20A (Tagliabracchi et al. 2012, 2015, Cui et al. 2015).
Loss of function mutations in Fam20C cause Raine Syndrome, an osteosclerotic bone dysplasia (Faundes et al. 2014).
Where:
  FAM20C:FAM20C substrates = complex of FAM20C substrates, FAM20C
  FAM20C substrates = any of ADAM10, AFP, AHSG, ALB, AMBN, AMELX, AMTN, ANO8(2-1232), APLP2, APOA1(19-267), APOA2, APOA5, APOB-100, apoE, APOL1, APP(18-770), BMP15, BMP4, BPIFB2, C3(23-1663), C4A(20-675), CALU, CDH2, CHGB, CHRDL1, CKAP4, CP, CSF1, CST3, CYR61 (CCN1), DMP1, DNAJC3, ENAM, EVA1A, FBN1(45-2731), FGA, FGF23, FGG, FN1, FSTL1, FSTL3, FUCA2, Factor V precursor (F5), GAS6, GOLM1, GPC3, HRC, HSP90B1, IGFBP1, IGFBP3, IGFBP4, IGFBP5, IGFBP7, IL6, ITIH2, KNG1, KTN1, LAMB1, LAMB2, LAMC1, LGALS1, LTBP1, MATN3, MBTPS1, MELTF, MEN1, MEPE, MFGE8, MGAT4A, MIA3, MSLN, MXRA8, NOTUM, NUCB1, P4HB, PCSK9, PDIA6, PENK, PNPLA2, PRKCSH, PROC, PRSS23, QSOX1, RCN1, SCG2, SCG3, SDC2, SERPINA1, SERPINA10, SERPINC1, SERPIND1, SHISA5, SPARCL1, SPP1, SPP2, STC2, TF, TGOLN2, TIMP1, TMEM132A, TNC, VCAN, VGF, VWA1, WFS1
  FAM20C:Phosphorylated FAM20C substrates = complex of FAM20C products, FAM20C
  FAM20C products = any of p-ADAM10, p-AFP, p-AHSG, p-ALB, p-AMBN, p-AMELX, p-AMTN, p-ANO8, p-APLP2, p-APOA1, p-APOA2, p-APOA5, APOB-100 {phosphorylated residue}, p-APOE, p-APOL1, p-APP, p-BMP15, p-BMP4, p-BPIFB2, p-C3, p-C4A, p-CALU, p-CDH2, p-CHGB, p-CHRDL1, p-CKAP4, p-CP, p-CSF1, p-CST3, p-CYR61 (CCN1), p-DMP1, p-DNAJC3, p-ENAM, p-EVA1A, p-FBN1, p-FGA, p-FGF23, p-FGG, p-FN1, p-FSTL1, p-FSTL3, p-FUCA2, p-Factor V precursor (F5), p-GAS6, p-GOLM1, p-GPC3, p-HRC, p-HSP90B1, p-IGFBP1, p-IGFBP3, p-IGFBP4, p-IGFBP5, p-IGFBP7, p-IL6, p-ITIH2, p-KNG1, p-KTN1, p-LAMB1, p-LAMB2, p-LAMC1, p-LGALS1, p-LTBP1, p-MATN3, p-MBTPS1, p-MELTF, p-MEN1, p-MEPE, p-MFGE8, p-MGAT4A, p-MIA3, p-MSLN, p-MXRA8, p-NOTUM, p-NUCB1, p-P4HB, p-PCSK9, p-PDIA6, p-PENK, p-PNPLA2, p-PRKCSH, p-PROC, p-PRSS23, p-QSOX1, p-RCN1, p-SCG2, p-SCG3, p-SDC2, p-SERPINA1, p-SERPINA10, p-SERPINC1, p-SERPIND1, p-SHISA5, p-SPARCL1, p-SPP1, p-SPP2, p-STC2, p-TF, p-TGOLN2, p-TIMP1, p-TMEM132A, p-TNC, p-VCAN, p-VGF, p-VWA1, p-WFS1
  p-ADAM10: with phosphorylated residue
  p-AFP: with phosphorylated residue
  p-AHSG: with phosphorylated residue
  p-ALB: with phosphorylated residue
  p-AMBN: with phosphorylated residue
  p-AMELX: with phosphorylated residue
  p-AMTN: with phosphorylated residue
  p-ANO8: with phosphorylated residue
  p-APLP2: with phosphorylated residue
  p-APOA1: with phosphorylated residue
  p-APOA2: with phosphorylated residue
  p-APOA5: with phosphorylated residue
  p-APOE: with phosphorylated residue
  p-APOL1: with phosphorylated residue
  p-APP: with phosphorylated residue
  p-BMP15: with phosphorylated residue
  p-BMP4: with phosphorylated residue
  p-BPIFB2: with phosphorylated residue
  p-C3: with phosphorylated residue
  p-C4A: with phosphorylated residue
  p-CALU: with phosphorylated residue
  p-CDH2: with phosphorylated residue
  p-CHGB: with phosphorylated residue
  p-CHRDL1: with phosphorylated residue
  p-CKAP4: with phosphorylated residue
  p-CP: with phosphorylated residue
  p-CSF1: with phosphorylated residue
  p-CST3: with phosphorylated residue
  p-CYR61 (CCN1): with phosphorylated residue
  p-DMP1: with phosphorylated residue
  p-DNAJC3: with phosphorylated residue
  p-ENAM: with phosphorylated residue
  p-EVA1A: with phosphorylated residue
  p-FBN1: with phosphorylated residue
  p-FGA: with phosphorylated residue
  p-FGF23: with phosphorylated residue
  p-FGG: with phosphorylated residue
  p-FN1: with phosphorylated residue
  p-FSTL1: with phosphorylated residue
  p-FSTL3: with phosphorylated residue
  p-FUCA2: with phosphorylated residue
  p-Factor V precursor (F5): with phosphorylated residue
  p-GAS6: with phosphorylated residue
  p-GOLM1: with phosphorylated residue
  p-GPC3: with phosphorylated residue
  p-HRC: with phosphorylated residue
  p-HSP90B1: with phosphorylated residue
  p-IGFBP1: with phosphorylated residue
  p-IGFBP3: with phosphorylated residue
  p-IGFBP4: with phosphorylated residue
  p-IGFBP5: with phosphorylated residue
  p-IGFBP7: with phosphorylated residue
  p-IL6: with phosphorylated residue
  p-ITIH2: with phosphorylated residue
  p-KNG1: with phosphorylated residue
  p-KTN1: with phosphorylated residue
  p-LAMB1: with phosphorylated residue
  p-LAMB2: with phosphorylated residue
  p-LAMC1: with phosphorylated residue
  p-LGALS1: with phosphorylated residue
  p-LTBP1: with phosphorylated residue
  p-MATN3: with phosphorylated residue
  p-MBTPS1: with phosphorylated residue
  p-MELTF: with phosphorylated residue
  p-MEN1: with phosphorylated residue
  p-MEPE: with phosphorylated residue
  p-MFGE8: with phosphorylated residue
  p-MGAT4A: with phosphorylated residue
  p-MIA3: with phosphorylated residue
  p-MSLN: with phosphorylated residue
  p-MXRA8: with phosphorylated residue
  p-NOTUM: with phosphorylated residue
  p-NUCB1: with phosphorylated residue
  p-P4HB: with phosphorylated residue
  p-PCSK9: with phosphorylated residue
  p-PDIA6: with phosphorylated residue
  p-PENK: with phosphorylated residue
  p-PNPLA2: with phosphorylated residue
  p-PRKCSH: with phosphorylated residue
  p-PROC: with phosphorylated residue
  p-PRSS23: with phosphorylated residue
  p-QSOX1: with phosphorylated residue
  p-RCN1: with phosphorylated residue
  p-SCG2: with phosphorylated residue
  p-SCG3: with phosphorylated residue
  p-SDC2: with phosphorylated residue
  p-SERPINA1: with phosphorylated residue
  p-SERPINA10: with phosphorylated residue
  p-SERPINC1: with phosphorylated residue
  p-SERPIND1: with phosphorylated residue
  p-SHISA5: with phosphorylated residue
  p-SPARCL1: with phosphorylated residue
  p-SPP1: with phosphorylated residue
  p-SPP2: with phosphorylated residue
  p-STC2: with phosphorylated residue
  p-TF: with phosphorylated residue
  p-TGOLN2: with phosphorylated residue
  p-TIMP1: with phosphorylated residue
  p-TMEM132A: with phosphorylated residue
  p-TNC: with phosphorylated residue
  p-VCAN: with phosphorylated residue
  p-VGF: with phosphorylated residue
  p-VWA1: with phosphorylated residue
  p-WFS1: with phosphorylated residue
  FAM20C:FAM20A = complex of FAM20C, FAM20A
Evidence (PubMed): 25789606, 22582013, 26091039

Members (107): ADAM10, AFP, AHSG, ALB, AMBN, AMELX, AMTN, ANO8, APLP2, APOA1, APOA2, APOA5, APOB, APOE, APOL1, APP, BMP15, BMP4, BPIFB2, C3, C4A, CALU, CCN1, CDH2, CHGB, CHRDL1, CKAP4, CP, CSF1, CST3, DMP1, DNAJC3, ENAM, EVA1A, F5, FAM20A, FAM20C, FBN1, FGA, FGF23, FGG, FN1, FSTL1, FSTL3, FUCA2, GAS6, GOLM1, GPC3, HRC, HSP90B1, IGFBP1, IGFBP3, IGFBP4, IGFBP5, IGFBP7, IL6, ITIH2, KNG1, KTN1, LAMB1, LAMB2, LAMC1, LGALS1, LTBP1, MATN3, MBTPS1, MELTF, MEN1, MEPE, MFGE8, MGAT4A, MIA3, MSLN, MXRA8, NOTUM, NUCB1, P4HB, PCSK9, PDIA6, PENK, PNPLA2, PRKCSH, PROC, PRSS23, QSOX1, RCN1, SCG2, SCG3, SDC2, SERPINA1, SERPINA10, SERPINC1, SERPIND1, SHISA5, SPARCL1, SPP1, SPP2, STC2, TF, TGOLN2, TIMP1, TMEM132A, TNC, VCAN, VGF, VWA1, WFS1

Pathway: Post-translational protein phosphorylation
Reactome R-HSA-8957275

Part of: Post-translational protein modification

Secretory pathway kinases phosphorylate a diverse array of substrates involved in many physiological processes.
Evidence (PubMed): 25862977